Putative outer membrane protein YiaT (yiaT, b3584, UniProt P37681)

Organism: Escherichia coli K-12 MG1655
General function: cell outer membrane

Gene Ontology:
Function: cell outer membrane